Physcion 8-gentiobioside
KEGG compound C10382
Also called: Physcion diglucoside; Physcion 8-O-beta-D-gentiobioside

[Properties]
Formula: C28H32O15
Exact mass: 608.1741
Mol weight: 608.54

[Classification]
Lipids > PK  Polyketides > PK13 Aromatic polyketides > PK1304 Anthracenes and phenanthrenes
Phytochemical compounds > Polyketides > Anthraquinones > Anthraquinone type
Glycosides > O-glycosides > Anthraquinone glycosides

[Cross-references]
CAS: 84268-38-2
PubChem: 12568
ChEBI: 27598
LIPIDMAPS: LMPK13040012
KNApSAcK: C00002849
J-GLOBAL: J269.604E
